rhamnogalacturonan type I degradation II (bacteria)

Organism: Bacillus subtilis 168
Source: BsubCyc 2.6

Reaction steps:
1. a rhamnogalacturonan type I + H2O => [rhamnogalacturonan I oligosaccharide]-α-L-rhamnose + 4-deoxy-4,5-unsaturated α-D-galactopyranosyluronate-[rhamnogalacturonan I oligosaccharide] (EC 4.2.2.23; RXN-12173)
   enzyme: rhamnogalacturonan endolyase, encoded by yesW (BSU07050)
2. 4-deoxy-4,5-unsaturated α-D-galactopyranosyluronate-[rhamnogalacturonan I oligosaccharide] => 2-O-(4-deoxy-β-L-threo-hex-4-enopyranuronosyl)-α-L-rhamnopyranose + α-D-galacturonate-[rhamnogalacturonan I oligosaccharide] (EC 4.2.2.24; RXN-12268)
   enzyme: rhamnogalacturonan exolyase, encoded by yesX (BSU07060)
3. 2-O-(4-deoxy-β-L-threo-hex-4-enopyranuronosyl)-α-L-rhamnopyranose + H2O => (4S,5S)-4,5-dihydroxy-2,6-dioxohexanoate + α-L-rhamnopyranose (EC 3.2.1.172; RXN-12174)
   enzyme: unsaturated rhamnogalacturonyl hydrolase, encoded by yesR (BSU07000)

Genes (3): rhgW, rhgX, rhgH

Identifier: PWY-6771
Pathway class: Rhamnogalacturonan Type I Degradation
Linked pathways: 5-dehydro-4-deoxy-D-glucuronate -> 5-dehydro-4-deoxy-D-glucuronate degradation

Summary:
General Background

Pectin is an important component of the plant cell wall. Pectin contains polygalacturonan as a linear component and rhamnogalacturonan type I (RG-I) and rhamnogalacturonan type II (RG-II) as branched chains [PMID 16660529, 9067088]. 

Rhamnogalacturonan type I consists of repeating α-(1,2)-L-rhamnose-α-(1,4)-D-galacturonate disaccharide units. About half of the Rha residues are substituted with side chains of various neutral oligosaccharides such as arabinans, galactans, and arabinogalactans [PMID 16661590]. RG-II contains polygalacturonan as a backbone and a complex of approximately 30 monosaccharides, including rare sugars such as apiose and aceric acid as a side chain [PMID 8798473].

Many plant-pathogenic fungi and bacteria produce enzymes responsible for plant cell wall degradation. The degradation pathway for the polygalacturonan region in pectin has been extensively characterized in plant-pathogenic microbes such as Erwinia chrysanthemi [PMID 8905080] and Aspergillus species [PMID 11729262]. A large number of polygalacturonan-degrading enzymes (i.e., pectin lyase, pectate lyase, and polygalacturonase) have also been identified from many fungi and bacteria. However, studies of the microbial degradation system for the RG region in pectin have been limited. One such system has been reported in Aspergillus aculeatus (see rhamnogalacturonan type I degradation I). Another one, studied in Bacillus subtilis, is described here.

About This Pathway

The saprophytic bacterium Bacillus subtilis grows well withn plant cell wall polysaccharides such as pectin, olygalacturonan, and rhamnogalacturonan type I (RGI-) as the carbon source. The yes gene cluster is one of three clusters that are induced during growth on RG I. 

Among the proteins encoded by the yes cluster, G-12555 and G-12672 encode two RG lyases whose combined action releases disaccharides from RG-I. YesW is a MONOMER-16263 that is secreted by the cells, which catalyzes the initial cleavage of the RG-I main chain. The resultant oligosaccharides, which have an unsaturated saccharide at the non-reducing end, are converted to disaccharides through the extracellular enzyme MONOMER-16402 (YesX). The disaccharides are finally degraded into their constituent monosaccharides by the reaction of two intracellular enzyme, the unsaturated galacturonyl hydrolases YesR and YteR [PMID 17449691].

The yes gene cluster is also induced in Bacillus subtilis when grown with soy beans. This is an important industrial strain used for the production of natto, a Japanese fermented soy beans dish [PMID 17449691].
